Illustrations of the type 1 IFN – MHC class I pathway in skeletal muscle and the creation of an MHC class I (HLA-B)-HiBit luminescent reporter fusion protein using Cas9 genome-editing in myoblasts
High throughput screening to identify inhibitors of the type I interferon – major histocompatibility complex class I pathway in skeletal muscle. Travis B. Kinder, et al. ACS Chem Biol. ;15(7):1974-1986. PMC7859889, F1

Illustrations of the type 1 IFN – MHC class I pathway in skeletal muscle and the creation of an MHC class I (HLA-B)-HiBit luminescent reporter fusion protein using Cas9 genome-editing in myoblasts. A, Type 1 IFNs activate the interferon-α/β receptor on the cell surface, which drives the expression of IFN responsive genes including MHC class I. In skeletal muscle, MHC class I expression leads to an ER stress response, further activation of the IFN signature, and autoimmune attack by cytotoxic T lymphocytes (CTLs). B, For high throughput screening assays, the HiBit reporter peptide was fused to the C-terminus of endogenous HLA-B in immortalized human myoblasts by transfecting single-stranded DNA template for HiBit, flanked by homology arms, and Cas9 protein-guide RNA (gRNA) complex. HLA-B expression could then be measured using a lytic luminescence assay via complementation of HiBit with the LgBit subunit from NanoLuc plus furimazine substrate.
